Target: CSTA
Organism: Homo sapiens
Identifier: P01040
Protein name: Cystatin-A

Regulation collected from pathway and interaction resources:
1. FOS (Protein c-Fos) induces transcription of CSTA [DoRothEA-A, HTRI, HTRIdb, TRRUST, DoRothEA confidence A; PMID 9651321]
2. JUN (Transcription factor Jun) induces transcription of CSTA [DoRothEA-A, HTRI, HTRIdb, TRRUST, DoRothEA confidence A; PMID 9651321]
3. JUND (Transcription factor JunD) induces transcription of CSTA [DoRothEA-A, HTRI, HTRIdb, TRRUST, DoRothEA confidence A; PMID 9651321]
4. TFAP2C (Transcription factor AP-2 gamma) induces transcription of CSTA [DoRothEA-A, ExTRI, GEREDB, HTRI, HTRIdb, NTNU.Curated, RegNetwork, TRED, TRRUST, DoRothEA confidence A; PMID 11095974]
5. Binding partners, no direction known: CSTA [HINT, HPRD; PMID 11532941, 20860624]; CTSB [HINT, HPRD, Lit-BM-17, SPIKE; PMID 10353845, 14503883, 20860624, 33961781, 9585570, 16189514]; CTSH [BioGRID, HINT, HPRD, SPIKE; PMID 12581647, 33961781, 16189514]; CTSL [BioGRID, HINT, HPRD, SPIKE; PMID 12921779, 33961781, 9585570, 16189514]; PTN [HPRD, SPIKE; PMID 16169070, 16713569]

Intercellular roles and location: ecm, extracellular, intracellular